Pathway figure: Pathways Leading to Activation of NFKB
Paper: Nuclear Factor-Kappa-B Signaling in Lung Development and Disease: One Pathway, Numerous Functions. Cristina M Alvira. Birth Defects Res A Clin Mol Teratol. 2014 Mar;100(3):202-216. PMC4158903, F1
Candidate Homo sapiens genes, from OCR of the figure and alias matching: RELB, NFKBIA, HMOX2, CHUK, IKBKB, IKBKG, TYR

Caption: Pathways Leading to Activation of NFκB. A: In the canonical pathway of activation, the IKK kinase complex, consisting of kinases IKKα and IKKβ, and the regulatory subunit IKKγ, phosphorylate IκBα on serines 32 and 36. This results in the rapid ubiquitination and degradation of IκBα, which unmasks nuclear localization sequences present on the NFκB subunits, resulting in the rapid translocation of active NFκB complexes into the nucleus, where they bind to κB binding sites in the promoters of target genes and promote gene expression or repression. B: In the noncanonical pathway, IKKα is activated by the NFκB-inducing kinase (NIK), resulting in the processing of p100 to p52, and the nuclear translocation of RelBp52 dimers, which bind to unique κB elements. C: IKK-independent atypical activation of NFκB (observed in response to hypoxia/reoxygenation, or H2O2 stimulation) can occur by means of tyrosine kinase-mediated phosphorylation of IκBα on tyrosine 42, and subsequent dissociation or degradation of IκBα.
